SDCBP2: innate immunity interactions
Curated in InnateDB. Organism: Homo sapiens.

- ARF4 interacts with SDCBP2 (physical association). two hybrid, PMID 25416956